EC 6.1.1.11: serine-tRNA ligase (BRENDA) (part 4 of 4)
Reaction: ATP + L-serine + tRNASer = AMP + diphosphate + L-seryl-tRNASer

Itoh, Y.; Sekine, S.I.; Yokoyama, S. Crystallization and preliminary X-ray crystallographic analysis of bacterial tRNA(Sec) in complex with seryl-tRNA synthetase (2012), Acta Crystallogr. Sect. F, 68, 678-682.
Organisms: Methanopyrus kandleri
Natural substrates and products: ATP + L-serine + tRNASer -> AMP + diphosphate + L-seryl-tRNASer
Cofactors: ATP
Subunits: homodimer (x-ray crystallography)
Crystal structure: in complex with tRNASec from Aquifex aeolicus, sitting drop vapor diffusion method, using 100 mM trisodium citrate-HCl buffer pH 5.6 containing 2.0 M ammonium sulfate and 200 mM potassium sodium tartrate
Cloning: expressed in Escherichia coli Rosetta 2 (DE3) cells
Purification: ammonium sulfate precipitation and Toyopearl phenyl 650 column chromatography
Names used: SerRS; Seryl-tRNA synthetase

Rokov-Plavec, J.; Lesjak, S.; Gruic-Sovulj, I.; Mocibob, M.; Dulic, M.; Weygand-Durasevic, I. Substrate recognition and fidelity of maize seryl-tRNA synthetases (2013), Arch. Biochem. Biophys., 529, 122-130.
Organisms: Zea mays
Natural substrates and products: ATP + L-serine + tRNASer -> AMP + diphosphate + L-seryl-tRNASer; the enzyme shows pre-transfer editing activity
Substrates and products: ATP + DL-serine hydroxamate + tRNASer -> ? (very weak activity); ATP + L-cysteine + tRNASer -> AMP + diphosphate + L-cysteinyl-tRNASer (very weak activity); ATP + L-serine + tRNASer -> AMP + diphosphate + L-seryl-tRNASer (tRNASer from Escherichia coli); ATP + L-threonine + tRNASer -> AMP + diphosphate + L-threonyl-tRNASer (very weak activity); Gly73 is a major identity element recognized by the enzyme
Cofactors: ATP
KM: 0.0008628 mM for tRNASer (in 50 mM HEPES pH 7.0, 25 mM KCl, 20 mM MgCl2, temperature not specified in the publication); 0.18 mM for L-serine (in 50 mM HEPES pH 7.0, 25 mM KCl, 20 mM MgCl2, temperature not specified in the publication); 2-3.4 mM for L-threonine (in 50 mM HEPES pH 7.0, 25 mM KCl, 20 mM MgCl2, temperature not specified in the publication); 2.35 mM for DL-Serine hydroxamate (in 50 mM HEPES pH 7.0, 25 mM KCl, 20 mM MgCl2, temperature not specified in the publication); 29 mM for L-cysteine (in 50 mM HEPES pH 7.0, 25 mM KCl, 20 mM MgCl2, temperature not specified in the publication)
kcat: 0.078 s-1 for L-cysteine (in 50 mM HEPES pH 7.0, 25 mM KCl, 20 mM MgCl2, temperature not specified in the publication); 0.14 s-1 for L-threonine (in 50 mM HEPES pH 7.0, 25 mM KCl, 20 mM MgCl2, temperature not specified in the publication); 1.1 s-1 for tRNASer (in 50 mM HEPES pH 7.0, 25 mM KCl, 20 mM MgCl2, temperature not specified in the publication); 2.433 s-1 for DL-Serine hydroxamate (in 50 mM HEPES pH 7.0, 25 mM KCl, 20 mM MgCl2, temperature not specified in the publication); 2.5 s-1 for L-serine (in 50 mM HEPES pH 7.0, 25 mM KCl, 20 mM MgCl2, temperature not specified in the publication)
kcat/KM: 0.0027 mM-1 s-1 for L-cysteine (in 50 mM HEPES pH 7.0, 25 mM KCl, 20 mM MgCl2, temperature not specified in the publication); 0.006 mM-1 s-1 for L-threonine (in 50 mM HEPES pH 7.0, 25 mM KCl, 20 mM MgCl2, temperature not specified in the publication); 1.04 mM-1 s-1 for DL-Serine hydroxamate (in 50 mM HEPES pH 7.0, 25 mM KCl, 20 mM MgCl2, temperature not specified in the publication); 13.9 mM-1 s-1 for L-serine (in 50 mM HEPES pH 7.0, 25 mM KCl, 20 mM MgCl2, temperature not specified in the publication); 1275 mM-1 s-1 for tRNASer (in 50 mM HEPES pH 7.0, 25 mM KCl, 20 mM MgCl2, temperature not specified in the publication)
Localisation: cytosol (the enzyme is localized exclusively in the cytosol)
Cloning: expressed in Escherichia coli strain KL229
Names used: SerRS; Seryl-tRNA synthetase

Eichert, A.; Oberthuer, D.; Betzel, C.; Gessner, R.; Erdmann, V.A.; Fuerste, J.P.; Foerster, C. The seryl-tRNA synthetase/tRNASer acceptor stem interface is mediated via a specific network of water molecules (2011), Biochem. Biophys. Res. Commun., 412, 532-536.
Organisms: Escherichia coli
Natural substrates and products: ATP + L-serine + tRNASer -> AMP + diphosphate + L-seryl-tRNASer
Cofactors: ATP
Names used: SerRS; seryl-tRNA-synthetase; tRNASer/seryl-tRNA synthetase

Dulic, M.; Pozar, J.; Bilokapic, S.; Weygand-Durasevic, I.; Gruic-Sovulj, I. An idiosyncratic serine ordering loop in methanogen seryl-tRNA synthetases guides substrates through seryl-tRNASer formation (2011), Biochimie, 93, 1761-1769.
Organisms: Methanosarcina barkeri
Natural substrates and products: ATP + L-serine + tRNASer -> AMP + diphosphate + L-seryl-tRNASer
Cofactors: ATP
KM: 0.016 mM for L-serine (wild type enzyme, in 50 mM HEPES pH 7.0, 15 mM MgCl2, 40 mM KCl, at 37°C); 0.0257 mM for L-serine (mutant enzyme P395A, in 50 mM HEPES pH 7.0, 15 mM MgCl2, 40 mM KCl, at 37°C); 0.049 mM for L-serine (mutant enzyme Q400A, in 50 mM HEPES pH 7.0, 15 mM MgCl2, 40 mM KCl, at 37°C); 0.0731 mM for L-serine (mutant enzyme H250A, in 50 mM HEPES pH 7.0, 15 mM MgCl2, 40 mM KCl, at 37°C); 0.2491 mM for L-serine (mutant enzyme G402A/G405A, in 50 mM HEPES pH 7.0, 15 mM MgCl2, 40 mM KCl, at 37°C); 0.9 mM for L-serine (mutant enzyme F397P/A399G, in 50 mM HEPES pH 7.0, 15 mM MgCl2, 40 mM KCl, at 37°C)
kcat: 0.0014 s-1 for L-serine (mutant enzyme H250A, in 50 mM HEPES pH 7.0, 15 mM MgCl2, 40 mM KCl, at 37°C); 0.016 s-1 for L-serine (mutant enzyme F397P/A399G, in 50 mM HEPES pH 7.0, 15 mM MgCl2, 40 mM KCl, at 37°C); 0.15 s-1 for L-serine (mutant enzyme P395A, in 50 mM HEPES pH 7.0, 15 mM MgCl2, 40 mM KCl, at 37°C); 0.38 s-1 for L-serine (mutant enzyme Q400A, in 50 mM HEPES pH 7.0, 15 mM MgCl2, 40 mM KCl, at 37°C); 0.41 s-1 for L-serine (mutant enzyme G402A/G405A, in 50 mM HEPES pH 7.0, 15 mM MgCl2, 40 mM KCl, at 37°C); 1.06 s-1 for L-serine (wild type enzyme, in 50 mM HEPES pH 7.0, 15 mM MgCl2, 40 mM KCl, at 37°C)
kcat/KM: 0.016 mM-1 s-1 for L-serine (wild type enzyme, in 50 mM HEPES pH 7.0, 15 mM MgCl2, 40 mM KCl, at 37°C); 0.0257 mM-1 s-1 for L-serine (mutant enzyme P395A, in 50 mM HEPES pH 7.0, 15 mM MgCl2, 40 mM KCl, at 37°C); 0.049 mM-1 s-1 for L-serine (mutant enzyme Q400A, in 50 mM HEPES pH 7.0, 15 mM MgCl2, 40 mM KCl, at 37°C); 0.0731 mM-1 s-1 for L-serine (mutant enzyme H250A, in 50 mM HEPES pH 7.0, 15 mM MgCl2, 40 mM KCl, at 37°C); 0.2491 mM-1 s-1 for L-serine (mutant enzyme G402A/G405A, in 50 mM HEPES pH 7.0, 15 mM MgCl2, 40 mM KCl, at 37°C); 0.9 mM-1 s-1 for L-serine (mutant enzyme F397P/A399G, in 50 mM HEPES pH 7.0, 15 mM MgCl2, 40 mM KCl, at 37°C)
Variants: F397P/A399G (the mutant shows deleterious effects in both kcat and KM values compared to the wild type enzyme); G402A/G405A (the double substitution displays an order of magnitude higher KM but only 2.5fold lower kcat); H250A (the mutant is highly efficient in serine activation: kcat is reduced by only 3fold, while KM is reduced relative to the wild type parameters); H250A/Q400A (the mutant is highly efficient in serine activation: kcat is reduced by only 3fold, while KM is reduced relative to the wild type parameters); P395A (the mutant shows 6.5fold reduced enzyme efficiency compared to the wild type); Q400A (the mutation produces only small kinetic effects: KM is elevated 2fold while kcat is reduced 2fold)
Names used: SerRS; Seryl-tRNA synthetase

Battenberg, O.A.; Yang, Y.; Verhelst, S.H.; Sieber, S.A. Target profiling of 4-hydroxyderricin in S. aureus reveals seryl-tRNA synthetase binding and inhibition by covalent modification (2013), Mol. Biosyst., 9, 343-351.
Organisms: Staphylococcus aureus, Staphylococcus aureus NCTC 8325
Natural substrates and products: ATP + L-serine + tRNASer -> AMP + diphosphate + L-seryl-tRNASer [Staphylococcus aureus, Staphylococcus aureus NCTC 8325]
Cofactors: ATP [Staphylococcus aureus]
Inhibitors (-): (E)-3-(3-ethynyl-4-hydroxyphenyl)-1-(2-hydroxy-4-methoxy-3-(3-methylbut-2-en-1-yl)phenyl)prop-2-en-1-one [Staphylococcus aureus]; 4-hydroxyderricin [Staphylococcus aureus]
IC50: 0.0238 mM for (E)-3-(3-ethynyl-4-hydroxyphenyl)-1-(2-hydroxy-4-methoxy-3-(3-methylbut-2-en-1-yl)phenyl)prop-2-en-1-one (in 100 mM HEPES (pH 7.2), 10 mM MgCl2, 30 mM KCl, at 37°C) [Staphylococcus aureus]
Cloning: expressed in Escherichia coli BL21(DE3) cells [Staphylococcus aureus]
Names used: Seryl-tRNA synthetase [Staphylococcus aureus]; STS [Staphylococcus aureus]

Xu, X.; Shi, Y.; Yang, X.L. Crystal structure of human seryl-tRNA synthetase and Ser-SA complex reveals a molecular lever specific to higher eukaryotes (2013), Structure, 21, 2078-2086.
Organisms: Homo sapiens
Protein: SARS1 (P49591)
Natural substrates and products: ATP + L-serine + tRNASer -> AMP + diphosphate + L-seryl-tRNASer
Cofactors: ATP
KM: 0.00013 mM for tRNASer (mutant enzyme DELTAG75-N97/DELTAG254-N261, at pH 7.5 and 37°C); 0.00033 mM for tRNASer (mutant enzyme DELTAG75-N97, at pH 7.5 and 37°C); 0.00051 mM for tRNASer (mutant enzyme DELTAG254-N261, at pH 7.5 and 37°C); 0.00077 mM for tRNASer (wild type enzyme, at pH 7.5 and 37°C)
kcat: 0.005 s-1 for tRNASer (mutant enzyme DELTAG75-N97/DELTAG254-N261, at pH 7.5 and 37°C); 0.025 s-1 for tRNASer (mutant enzyme DELTAG75-N97, at pH 7.5 and 37°C); 0.2 s-1 for tRNASer (mutant enzyme DELTAG254-N261, at pH 7.5 and 37°C); 0.43 s-1 for tRNASer (wild type enzyme, at pH 7.5 and 37°C)
Function: physiological function (seryl-tRNA synthetase is an essential enzyme for translation, also regulating vascular development)
Localisation: cytoplasm
Variants: DELTAG254-N261 (the mutant shows 72% activity compared to the wild type enzyme); DELTAG75-N97 (the mutant shows 13% activity compared to the wild type enzyme); DELTAG75-N97/DELTAG254-N261 (the mutant shows 7% activity compared to the wild type enzyme)
Crystal structure: in complex with 5'-O-(N-(L-seryl)-sulfamoyl)adenosine, sitting drop vapor diffusion method, using 20% (w/v) PEG 3350, 0.2 M ammonium fluoride or ammonium formate, and 0.1 M HEPES pH 7.0
Cloning: expressed in Escherichia coli BL21(DE3) cells
Purification: Ni-NTA column chromatography, Resource Q column chromatography, and Superdex 200 gel filtration
Names used: SerRS; Seryl-tRNA synthetase

Kugimiya, A.; Matsuzaki, E. Microfluidic analysis of serine levels using seryl-tRNA synthetase coupled with spectrophotometric detection (2014), Appl. Biochem. Biotechnol., 174, 2527-2536 .
Organisms: Thermotoga maritima
Natural substrates and products: ATP + L-serine + tRNASer -> AMP + diphosphate + L-seryl-tRNASer
Cofactors: ATP
Names used: SerRS; Seryl-tRNA synthetase

Ikromov, O.; Alkamal, I.; Magheli, A.; Ratert, N.; Sendeski, M.; Miller, K.; Krause, H.; Kempkensteffen, C. Functional epigenetic analysis of prostate carcinoma a role for seryl-tRNA synthetase? (2014), J. Biomark., 2014, 362164 .
Organisms: Homo sapiens
Natural substrates and products: ATP + L-serine + tRNASer -> AMP + diphosphate + L-seryl-tRNASer
Cofactors: ATP
Expression: down-regulated (enzyme expression is significantly repressed in prostate cancer cells)
Source tissue: DU-145 cell; LNCaP cell; prostate carcinoma cell
Names used: SARS; Seryl-tRNA synthetase

Dutta, S.; Nandi, N. Classical molecular dynamics simulation of seryl tRNA synthetase and threonyl tRNA synthetase bound with tRNA and aminoacyl adenylate (2018), J. Biomol. Struct. Dyn., 2018, 1-23 .
Organisms: Thermus thermophilus, Thermus thermophilus DSM 7039, Thermus thermophilus HB27 / ATCC BAA-163 / DSM 7039
Protein: serS (P34945) [Thermus thermophilus, Thermus thermophilus DSM 7039, Thermus thermophilus HB27 / ATCC BAA-163 / DSM 7039]
Natural substrates and products: ATP + L-serine + tRNASer -> AMP + diphosphate + L-seryl-tRNASer [Thermus thermophilus, Thermus thermophilus HB27 / ATCC BAA-163 / DSM 7039, Thermus thermophilus DSM 7039]
Substrates and products: ATP + L-serine + tRNASer -> AMP + diphosphate + L-seryl-tRNASer (tttRNASer) [Thermus thermophilus, Thermus thermophilus HB27 / ATCC BAA-163 / DSM 7039, Thermus thermophilus DSM 7039]; the interaction of ttRNASer with the enzyme, interactions between the catalytically important loops and tRNA contribute to the change in dynamics of tRNA in free and bound states, respectively. These interactions help in the development of catalytically effective organization of the active site. The A76 end of the tttRNASer exhibits fast dynamics in free State, which is significantly reduced down within the active site bound with adenylate. The loops change their conformation via multimodal dynamics. Presence of bound Mg2+ ions around tRNA and dynamically slow bound water are other common features of the enzyme [Thermus thermophilus, Thermus thermophilus HB27 / ATCC BAA-163 / DSM 7039, Thermus thermophilus DSM 7039]
Cofactors: ATP [Thermus thermophilus]
Metals and ions: Mg2+ (required) [Thermus thermophilus]
Function: evolution (the enzyme belongs to the class II, subclass IIa, of aminoacyl-tRNA sythetases) [Thermus thermophilus]; the interactions between the catalytically important loops and tRNA contribute to the change in dynamics of tRNA in free and bound states, respectively. These interactions help in the development of catalytically effective organization of the active site. The A76 end of the tttRNASer exhibits fast dynamics in free state, which is significantly reduced within the active site bound with adenylate. Presence of bound Mg2+ ions around tRNA and dynamically slow bound water are other common features of the enzyme, dynamics of dimeric ttSerRS bound with adenylate and tttRNASer with a focus to the molecular process of the dynamic development of the catalytically competent active site organization essential for the second step, molecular dynamic simulations, overview [Thermus thermophilus]
Subunits: dimer [Thermus thermophilus]; homodimer [Thermus thermophilus]
Names used: SerRS [Thermus thermophilus]; serS [Thermus thermophilus]; seryl tRNA synthetase [Thermus thermophilus]; subclass IIa dimeric SerRS [Thermus thermophilus]; ttSerRS [Thermus thermophilus]; TT_C0520 [Thermus thermophilus]

Dutta, S.; Nandi, N. Dynamics of the active sites of dimeric seryl tRNA synthetase from Methanopyrus kandleri (2015), J. Phys. Chem. B, 119, 10832-10848 .
Organisms: Methanopyrus kandleri
Protein: serS (Q8TVD2)
Natural substrates and products: ATP + L-serine + tRNASer -> AMP + diphosphate + L-seryl-tRNASer
Cofactors: ATP
Subunits: homodimer
Names used: seryl tRNA synthetase

Kekez, M.; Bauer, N.; Saric, E.; Rokov-Plavec, J. Exclusive cytosolic localization and broad tRNASer specificity of Arabidopsis thaliana seryl-tRNA synthetase (2016), J. Plant Biol., 59, 44-54 .
Organisms: Arabidopsis thaliana
Protein: ecotype Columbia
Natural substrates and products: ATP + L-serine + tRNASer -> AMP + diphosphate + L-seryl-tRNASer
Substrates and products: ATP + L-serine + tRNASer (Escherichia coli) -> AMP + diphosphate + L-seryl-tRNASer (Escherichia coli); ATP + L-serine + tRNASer (Saccharomyces cerevisiae) -> AMP + diphosphate + L-seryl-tRNASer (Saccharomyces cerevisiae)
Cofactors: ATP
KM: 0.000759 mM for tRNASer (Escherichia coli) (at pH 7.5 and 30°C); 0.000937 mM for tRNASer (Saccharomyces cerevisiae) (at pH 7.5 and 30°C)
kcat: 0.13 s-1 for tRNASer (Saccharomyces cerevisiae) (at pH 7.5 and 30°C); 0.14 s-1 for tRNASer (Escherichia coli) (at pH 7.5 and 30°C)
kcat/KM: 140 mM-1 s-1 for tRNASer (Saccharomyces cerevisiae) (at pH 7.5 and 30°C); 180 mM-1 s-1 for tRNASer (Escherichia coli) (at pH 7.5 and 30°C)
Localisation: cytosol
Source tissue: seedling
Subunits: x * 75000, green fluorescent protein-tagged enzyme, SDS-PAGE
Cloning: expressed in Escherichia coli BL21(DE3) cells
Purification: Ni-NTA agarose column chromatography, MonoQ colun chromatography, and Superdex 200 gel filtration
Names used: SerRS; Seryl-tRNA synthetase

Wang, C.; Guo, Y.; Tian, Q.; Jia, Q.; Gao, Y.; Zhang, Q.; Zhou, C.; Xie, W. SerRS-tRNASec complex structures reveal mechanism of the first step in selenocysteine biosynthesis (2015), Nucleic Acids Res., 43, 10534-10545 .
Organisms: Homo sapiens
Protein: SARS1 (P49591)
Natural substrates and products: ATP + L-serine + tRNASer -> AMP + diphosphate + L-seryl-tRNASer
Cofactors: ATP
Inhibitors (-): GSSG (about 16% residual activity at 1 mM)
Localisation: cytoplasm
Variants: C117S (the mutant shows increased activity compared to the wild type enzyme); C46S (the mutant shows increased activity compared to the wild type enzyme); E156T/R157S (the mutant retains about 10% of wild type activity); E447K (the mutant shows increased activity compared to the wild type enzyme); G136V (the mutant retains about 15% of wild type activity); P30G31Y (the mutation of the P30G31 dipeptide to a single tyrosine almost eliminates serylation activity)
Molecular weight: 115000-154000 Da (dynamic light scattering)
Crystal structure: mutant enzymes E447K and E156T/R157S, sitting drop vapor diffusion method, using 12% (w/v) PEG 3350, 0.2 M NaCl and 0.1 MTris-HCl (pH 7.5)
Cloning: expressed in Escherichia coli BL21(DE3) cells
Purification: Ni-NTA column chromatography, Q-HP column chromatography, and Superdex 200 gel filtration
Names used: SARS; SerRS; Seryl-tRNA synthetase

Holman, K.M.; Puppala, A.K.; Lee, J.W.; Lee, H.; Simonovic, M. Insights into substrate promiscuity of human seryl-tRNA synthetase (2017), RNA, 23, 1685-1699 .
Organisms: Homo sapiens
Protein: SARS1 (P49591)
Natural substrates and products: ATP + L-serine + tRNASer -> AMP + diphosphate + L-seryl-tRNASer
Substrates and products: ATP + L-serine + tRNASec -> AMP + diphosphate + L-seryl-tRNASec (15.8% activity compared to tRNASer); ATP + L-serine + tRNASer -> AMP + diphosphate + L-seryl-tRNASer (100% activity)
Cofactors: ATP
KM: 0.0073 mM for tRNASer (at pH 7.6, temperature not specified in the publication); 0.031 mM for tRNASec (at pH 7.6, temperature not specified in the publication)
kcat: 9.2 s-1 for tRNASec (at pH 7.6, temperature not specified in the publication); 13.7 s-1 for tRNASer (at pH 7.6, temperature not specified in the publication)
kcat/KM: 298 mM-1 s-1 for tRNASec (at pH 7.6, temperature not specified in the publication); 1900 mM-1 s-1 for tRNASer (at pH 7.6, temperature not specified in the publication)
Localisation: cytosol
Cloning: expressed in Escherichia coli BL21(DE3) cells
Purification: Ni2+-affinity column chromatography, Resource-Q column chromatography, and Superdex 200 gel filtration
Names used: SARS; SerRS; Seryl-tRNA synthetase

Hu, J.; Tian, J.; Li, F.; Xue, B.; Hu, J.; Cheng, X.; Li, J.; Shen, W.; Li, B. Clone and functional analysis of seryl-tRNA synthetase and tyrosyl-tRNA synthetase from silkworm, Bombyx mori (2017), Sci. Rep., 7, 41563 .
Organisms: Bombyx mori
Protein: A0A1Q1NKM3 (variety Jingsong x Haoyue; A0A1Q1NKM3: var. Jingsong x Haoyue)
Natural substrates and products: ATP + L-serine + tRNASer -> AMP + diphosphate + L-seryl-tRNASer
Cofactors: ATP
Function: evolution (SerRS belongs to the class II aminoacyl-tRNA synthetases (aaRSs), evolutionary analysis of SerRS and TyrRS, overview); physiological function (aminoacyl-tRNA synthetases (aaRSs) for glycine, alanine, serine and tyrosine play important roles in fibroin synthesis)
Expression: down-regulated (treatment of silkworms with phoxim, an inhibitor of silk protein synthesis, but not TiO2 NP, an enhancer of silk protein synthesis, significantly reduce the transcription levels of aminoacyl-tRNA synthetases and content of free amino acids in posterior silk gland, therefore affecting silk protein synthesis, which may be the mechanism of phoxim-silking disorders. Low concentration of TiO2 NPs shows no effect on the transcription of aminoacyl-tRNA synthetases and content of free amino acids, suggesting that TiO2 NPs promotes silk protein synthesis possibly by increasing the activity of fibroin synthase in silkworm)
Source tissue: tissue expression analysis of enzyme TyrRS, the transcription level of TyrRS is significantly higher in silk gland than in other tissues; silk gland; silk gland (transcription levels are much higher in middle and posterior silk gland than in anterior silk gland)
Cloning: DNA and amino acid sequence determination and analysis, sequence comparisons, RT-PCR expression analysis, phylogenetic analysis and tree
Names used: SerRS; Seryl-tRNA synthetase